Organism: Mus musculus
Source: CORUM 5.0

Subunits:
- Tas1r2
- Tas1r3

Complex: Taste receptor (Tas1r2, Tas1r3)